Possible Homo sapiens genes, matched automatically to the figure's text: LAD1, CTTN, LINC01305, CDH2, CDH1

Caption: Model for the role of LINC01305 and LAD1 in ESCC. LINC01305 and LAD1 interaction promotes ESCC cytoskeletal reorganization and activates the EMT process through PI3K/AKT signaling pathway
Paper: LINC01305 and LAD1 Co‐Regulate CTTN and N‐WASP Phosphorylation, Mediating Cytoskeletal Reorganization to Promote ESCC Metastasis. Hang Yang, et al. Mol Carcinog. 2025 Jan 21;64(4). PMC11890417, F8
Pathway figure: The role of LINC01305 and LAD1 in ESCC
